Organism: Escherichia coli K-12 MG1655
Source: EcoCyc 27.1

Steps:
1. D-mannitol 1-phosphate + NAD+ <=> H+ + β-D-fructofuranose 6-phosphate + NADH (EC 1.1.1.17)
   enzyme: mannitol-1-phosphate 5-dehydrogenase, encoded by mtlD (b3600); inhibited by AMP (competitive), ADP (competitive), ATP (competitive), p-chloromercuribenzoate; Km D-mannitol 1-phosphate 800 µM, NADH 10 µM, NAD+ 200 µM; kcat β-D-fructofuranose 6-phosphate 240 /s, D-mannitol 1-phosphate 190 /s; evidence: experimental, PMID 185137, 4559737, 6801648, 6384188, 3545182, 2111176. Note: The enzyme was initially purified from E. coli B [PMID 13295236] and Crooks.  The forward and reverse reactions have different pH optima; enzyme kinetic data shown below for each substrate are at their respective optimum pH. The full set of results is reported in [PMID 2111176].

Genes (1): mtlD

This is the pathway mannitol degradation I

Identifier: MANNIDEG-PWY
Pathway class: mannitol degradation
Part of: superpathway of hexitol degradation (bacteria)
Linked pathways: D-mannitol 1-phosphate -> an [HPr protein]-Nπ-phospho-L-histidine [in] + D-mannitol [out] => D-mannitol 1-phosphate [in] + an [HPr]-L-histidine [in]; β-D-fructofuranose 6-phosphate -> glycolysis I (from glucose 6-phosphate)
Evidence: experimental
References: PMID 4559737

Summary:
Of the six existing hexitols only three (D-mannitol, D-sorbitol [glucitol], and galactitol [owing to symmetry, D- and L-galactitol are identical]) occur naturally, and each of these can be utilized by E. coli K-12 as a total source of carbon and energy. Each enters the cell via a specific phosphotransferase system so the first intracellular species is the 6-phospho derivative (in the case of mannitol, D-mannitol-1-phosphate and D-manitol-6-phosphate are identical). D-mannitol-1-phosphate is converted by a single dehydrogenase reaction to the glycolytic intermediate D-fructose-6-phosphate, and hence flows through the pathways of central metabolism to satisfy the cell's need for precursor metabolites, reducing power, and metabolic energy. 

Review: Mayer, C. and W. Boos, Hexose/Pentose and Hexitol/Pentitol Metabolism. EcoSal Module 3.4.1
